Organism: Homo sapiens
Assembly: Heterotrimer

Components:
1. SCN2B (Sodium channel regulatory subunit beta-2, UniProt O60939), 1 copy
2. SCN5A (Sodium channel protein type 5 subunit alpha, UniProt Q14524), 1 copy
3. SCN3B (Sodium channel regulatory subunit beta-3, UniProt Q9NY72), 1 copy

Disease: A bundle branch block refers to a defect of the heart's electrical conduction system in which the bundle branch may cease to conduct electrical impulses appropriately. This results in altered pathways for ventricular depolarization. Since the electrical impulse can no longer use the preferred pathway across the bundle branch, it may move instead through muscle fibers in a way that both slows the electrical movement and changes the directional propagation of the impulses. As a result, there is a loss of ventricular synchrony, ventricular depolarization is prolonged, and there may be a corresponding drop in cardiac output. When heart failure is present, a specialized pacemaker may be used to resynchronize the ventricles [EFO:0004138]; An autosomal dominant condition caused by mutation(s) in the SCN5A gene, encoding sodium channel protein type 5 subunit alpha. It is characterized by a prolonged QT interval that may result in torsade de pointes, ventricular fibrillation and/or sudden cardiac death [MONDO:0011377]; A genetically heterogeneous condition characterized by complete or incomplete right bundle branch block accompanied by ST elevation in leads V1-V3. There is a high incidence of ventricular arrhythmia that may result in sudden death [MONDO:0015263].; A constellation of signs and symptoms which may include syncope, fatigue, dizziness, and alternating periods of bradycardia and atrial tachycardia, which is caused by sinoatrial node dysfunction. [MONDO:0001823].; A rare, genetic, cardiac rhythm disease characterized by ventricular fibrillation in the absence of any structural or functional heart disease, or known repolarization abnormalities. The presence of J waves is associated with a higher risk of nocturnal ventricular fibrillation events and a higher risk of recurrence [MONDO:0100234].; A genetic form of heart disease that occurs when heart (cardiac) muscle becomes thin and weakened in at least one chamber of the heart, causing the open area of the chamber to become enlarged (dilated). As a result, the heart is unable to pump blood as efficiently as usual. To compensate, the heart attempts to increase the amount of blood being pumped through the heart, leading to further thinning and weakening of the cardiac muscle. Over time, this condition results in heart failure [MONDO:0016333].
Rhea reactions: RHEA:34963
Reactome: R-HSA-443632
Evidence: biological system reconstruction evidence based on paralogy evidence used in manual assertion (ECO:0005546)
References: PMID 22473783, PMID 22992729, PMID 30190309, PMID 20398673

Complex: Nav1.5 voltage-gated sodium channel complex, SCN2B-SCN3B variant
Complex Portal accession: CPX-8671

Voltage-gated sodium (Nav) channel required for the initiation and transmission of electrical impulses and carries Na+ inward across an excitable membrane. SNCA5 channels are found primarily in the heart. Rapid depolarization of the cardiac cell membrane results in the fast (within tenths of a microsecond) opening of Nav1.5 channels triggering the excitation-contraction coupling. The complex also helps determine the duration of the action potential, since some Nav1.5 channels may re-open during the plateau phase, generating a persistent, late inward current.

Properties: The heterotrimeric channel consists of a single pore-forming alpha subunit, a non-covalently linked beta1 or beta3 subunit, and a covalently disulfide-linked beta2 or beta4 subunit. The alpha-subunit has 24 transmembrane segments organized into four domains, each of which contains 6 segments (S1-S6). The first four segments (S1-S4) of each domain form the voltage-sensor domain, and S5, S6 and the pore-loop between them form the central pore through which Na+ ions travel down their electrochemical gradient..The intracellular ends of the four pore-lining S6 helices form an activation gate at the intracellular surface of the membrane whilst the loop connecting domains III and IV forms an inactivation gate.

Gene Ontology: voltage-gated sodium channel complex (GO:0001518); voltage-gated sodium channel activity (GO:0005248); membrane depolarization during action potential (GO:0086010)